Serotonin transporter activity
Organism: Bos taurus. WikiPathways WP3138.
This pathway was inferred from Homo sapiens pathway WP1455 with a 100.0% conversion rate.
Classified as: neuron; serotonin signaling pathway

Serotonin is a monoamine neurotransmitter. Biochemically derived from tryptophan, serotonin is primarily found in the gastrointestinal tract (GI tract), blood platelets, and the central nervous system (CNS) of animals, including humans. It is popularly thought to be a contributor to feelings of well-being and happiness. This pathway summarizes the role of the antidepressant-sensitive serotonin (5-HT) transporter SERT (encoded by the SLC6A4 gene).

How the pathway is wired (the order is not curated; it follows the arrows of the diagram):
1. L-Tryptophan leads to Serotonin (this step inhibits TPH2)
2. Serotonin binds SLC6A4
3. SLC6A4 -- SCAMP2
4. SLC6A4 -- STX1A
5. SLC6A4 -- INTB3 (ITGB3) (PMID 18317590)
6. SLC6A4 -- PPP2CB
7. Citalopram inhibits SLC6A4
8. NOS1 -- SLC6A4 (PMID 17452640)
9. IL1B binds IL1R1
10. TGFB1I1 -- SLC6A4 (PMID 16803896)

Also drawn, without a connecting line: MAOA

Members (11): SCAMP2, TGFB1I1, SLC6A4, ITGB3, IL1B, PPP2CB, STX1A, MAOA, NOS1, TPH2, IL1R1

Compounds: Serotonin (HMDB0000259), L-Tryptophan (HMDB0000929), Citalopram (HMDB0005038)

References:
- Chanrion B et al. (2007) Physical interaction between the serotonin transporter and neuronal nitric oxide synthase underlies reciprocal modulation of their activity. Proc Natl Acad Sci U S A. PMID 17452640
- Carneiro AM et al. (2008) Interactions between integrin alphaIIbbeta3 and the serotonin transporter regulate serotonin transport and platelet aggregation in mice and humans. J Clin Invest. PMID 18317590
- Carneiro AM et al. (2006) Serotonin-, protein kinase C-, and Hic-5-associated redistribution of the platelet serotonin transporter. J Biol Chem. PMID 16803896